Pathway: thiamine diphosphate biosynthesis
Organism: Escherichia coli O9:H4 (strain HS)

Class: Cofactor biosynthesis

Member: Phosphomethylpyrimidine synthase, gene thiC (EcHS_A4228), UniProt A8A794, EC 4.1.99.17
  5-amino-1-(5-phospho-beta-D-ribosyl)imidazole + S-adenosyl-L-methionine = 4-amino-2-methyl-5-(phosphooxymethyl)pyrimidine + CO + 5'-deoxyadenosine + formate + L-methionine + 3 H(+) [RHEA:24840]
  Cofactors: [4Fe-4S] cluster
  Evidence for the pathway: by sequence model
Member: Thiazole synthase, gene thiG (EcHS_A4224), UniProt A8A790, EC 2.8.1.10
  [ThiS sulfur-carrier protein]-C-terminal-Gly-aminoethanethioate + 2-iminoacetate + 1-deoxy-D-xylulose 5-phosphate = [ThiS sulfur-carrier protein]-C-terminal Gly-Gly + 2-[(2R,5Z)-2-carboxy-4-methylthiazol-5(2H)-ylidene]ethyl phosphate + 2 H2O + H(+) [RHEA:26297]
  Location: Cytoplasm
  Function: Catalyzes the rearrangement of 1-deoxy-D-xylulose 5-phosphate (DXP) to produce the thiazole phosphate moiety of thiamine. Sulfur is provided by the thiocarboxylate moiety of the carrier protein ThiS. In vitro, sulfur can be provided by H(2)S.
  Evidence for the pathway: by sequence model
Member: tRNA sulfurtransferase, gene thiI (EcHS_A0495), UniProt A7ZX76, EC 2.8.1.4
  [ThiI sulfur-carrier protein]-S-sulfanyl-L-cysteine + a uridine in tRNA + 2 reduced [2Fe-2S]-[ferredoxin] + ATP + H(+) = [ThiI sulfur-carrier protein]-L-cysteine + a 4-thiouridine in tRNA + 2 oxidized [2Fe-2S]-[ferredoxin] + AMP + diphosphate [RHEA:24176]
  [ThiS sulfur-carrier protein]-C-terminal Gly-Gly-AMP + S-sulfanyl-L-cysteinyl-[cysteine desulfurase] + AH2 = [ThiS sulfur-carrier protein]-C-terminal-Gly-aminoethanethioate + L-cysteinyl-[cysteine desulfurase] + A + AMP + 2 H(+) [RHEA:43340]
  Location: Cytoplasm
  Evidence for the pathway: by sequence model

Sub-pathway: 4-methyl-5-(2-phosphoethyl)-thiazole from 5-(2-hydroxyethyl)-4-methylthiazole
Step 1 of 1: Hydroxyethylthiazole kinase, gene thiM (EcHS_A2240), UniProt A8A1W9, EC 2.7.1.50
  5-(2-hydroxyethyl)-4-methylthiazole + ATP = 4-methyl-5-(2-phosphooxyethyl)-thiazole + ADP + H(+) [RHEA:24212]
  Cofactors: Mg(2+)
  Evidence for the pathway: by sequence model

Sub-pathway: thiamine phosphate from 4-amino-2-methyl-5-diphosphomethylpyrimidine and 4-methyl-5-(2-phosphoethyl)-thiazole
Step 1 of 1: Thiamine-phosphate synthase, gene thiE (EcHS_A4227), UniProt A8A793, EC 2.5.1.3
  2-[(2R,5Z)-2-carboxy-4-methylthiazol-5(2H)-ylidene]ethyl phosphate + 4-amino-2-methyl-5-(diphosphooxymethyl)pyrimidine + 2 H(+) = thiamine phosphate + CO2 + diphosphate [RHEA:47844]
  2-(2-carboxy-4-methylthiazol-5-yl)ethyl phosphate + 4-amino-2-methyl-5-(diphosphooxymethyl)pyrimidine + 2 H(+) = thiamine phosphate + CO2 + diphosphate [RHEA:47848]
  4-methyl-5-(2-phosphooxyethyl)-thiazole + 4-amino-2-methyl-5-(diphosphooxymethyl)pyrimidine + H(+) = thiamine phosphate + diphosphate [RHEA:22328]
  Cofactors: Mg(2+)
  Function: Condenses 4-methyl-5-(beta-hydroxyethyl)thiazole monophosphate (THZ-P) and 2-methyl-4-amino-5-hydroxymethyl pyrimidine pyrophosphate (HMP-PP) to form thiamine monophosphate (TMP).
  Evidence for the pathway: by sequence model

Sub-pathway: thiamine phosphate from thiamine
Step 1 of 1: Thiamine kinase, gene thiK (EcHS_A1229), UniProt A7ZZ64, EC 2.7.1.89
  thiamine + ATP => thiamine phosphate + ADP + H(+) [RHEA:12012]
  Evidence for the pathway: by sequence model
